Reaction: holo-[ACP] + ATP + 2,3-dihydroxybenzoate = diphosphate + 2,3-dihydroxybenzoyl-[ACP] + AMP
Not balanced or not checked.

The same reaction in each source database:
- Rhea: 2,3-dihydroxybenzoate + holo-[ACP] + ATP = 2,3-dihydroxybenzoyl-[ACP] + AMP + diphosphate

Names: 2,3-dihydroxybenzoate--[aryl-carrier protein] ligase
EC numbers: 6.2.1.71 (2,3-dihydroxybenzoate--[aryl-carrier protein] ligase)
Source identifiers: Rhea 61652
MetaNetX MNXR200773
